ModelSEED biochemistry: compounds

Toremifene (cpd05124): formula C26H29ClNO, charge 1, mass 406.0; SMILES C[NH+](C)CCOc1ccc(/C(=C(/CCCl)c2ccccc2)c2ccccc2)cc1; InChIKey XFCLJVABOIYOMF-QPLCGJKRSA-O; KEGG C08166
Meloxicam (cpd05125): formula C14H12N3O4S2, charge -1, mass 350.0; SMILES Cc1cnc(NC(=O)[C-]2C(=O)c3ccccc3S(=O)(=O)N2C)s1; InChIKey MPQZWUHYKIIWDY-UHFFFAOYSA-N; synonyms 4-hydroxy-2-methyl-N-(5-methyl-1,3-thiazol-2-yl)-2H-1,2-benzothiazine-3-carboxamide 1,1-dioxide; Mobic; UNII-VG2QF83CGL; meloxicamum; KEGG C08169; MetaCyc CPD-25126
Sodium thiosalicylate (cpd05126): formula C7H4NaO2S, charge -1, mass 23.0; SMILES O=C([O-])c1ccccc1[S-].[Na+]; InChIKey HBAIZOJDXAXWHS-UHFFFAOYSA-L; synonyms 2-Mercapto-benzoic acid, monosodium salt; KEGG C08171
Cortisyl (cpd05127): formula C23H30O6, charge 0, mass 402.0; SMILES CC(=O)OCC(=O)[C@@]1(O)CC[C@H]2[C@@H]3CC=C4CC(=O)CC[C@]4(C)[C@H]3C(=O)C[C@@]21C; InChIKey SLEIAHSDXRGERW-RFZYENFJSA-N; synonyms Cortisone acetate; KEGG C08173
Dexamethasone acetate anhydrous (cpd05128): formula C24H31FO6, charge 0, mass 434.0; SMILES CC(=O)OCC(=O)[C@@]1(O)[C@H](C)C[C@H]2[C@@H]3CC=C4CC(=O)C=C[C@]4(C)[C@@]3(F)[C@@H](O)C[C@@]21C; InChIKey PPDWQLSRZNCMRA-RPRRAYFGSA-N; KEGG C08174
Hydrocortisone cypionate (cpd05129): formula C29H42O6, charge 0, mass 486.0; SMILES C[C@]12CCC(=O)C=C1CC[C@@H]1[C@@H]2[C@@H](O)C[C@@]2(C)[C@H]1CC[C@]2(O)C(=O)COC(=O)CCC1CCCC1; InChIKey DLVOSEUFIRPIRM-KAQKJVHQSA-N; KEGG C08176
Hydrocortisone sodium succinate (cpd05130): formula C25H33NaO8, charge 0, mass 23.0; SMILES C[C@]12CCC(=O)C=C1CC[C@@H]1[C@@H]2[C@@H](O)C[C@@]2(C)[C@H]1CC[C@]2(O)C(=O)COC(=O)CCC(=O)[O-].[Na+]; InChIKey HHZQLQREDATOBM-CODXZCKSSA-M; KEGG C08178
M-Predrol (cpd05131): formula C24H32O6, charge 0, mass 416.0; SMILES CC(=O)OCC(=O)[C@@]1(O)CC[C@H]2[C@@H]3C[C@H](C)C4=CC(=O)C=C[C@]4(C)[C@H]3[C@@H](O)C[C@@]21C; InChIKey PLBHSZGDDKCEHR-LFYFAGGJSA-N; synonyms 11beta,17,21-Trihydroxy-6alpha-methylpregna-1,4-diene-3,20-dione 21-acetate; 6alpha-Methylprednisolone 21-acetate; Methylprednisolone acetate; KEGG C08179
Pricortin (cpd05132): formula C23H30O6, charge 0, mass 402.0; SMILES CC(=O)OCC(=O)[C@@]1(O)CC[C@H]2[C@@H]3CC=C4CC(=O)C=C[C@]4(C)[C@H]3[C@@H](O)C[C@@]21C; InChIKey DKHHQUXEXCKMMT-JZYPGELDSA-N; synonyms Prednisolone 21-acetate; Prednisolone acetate; KEGG C08180
Prednisolone tebutate (cpd05133): formula C27H38O6, charge 0, mass 458.0; SMILES CC(C)(C)CC(=O)OCC(=O)[C@@]1(O)CC[C@H]2[C@@H]3CC=C4CC(=O)C=C[C@]4(C)[C@H]3[C@@H](O)C[C@@]21C; InChIKey AEQGYUJKXATLBW-KAJVQRHHSA-N; synonyms Prednisolone butyl acetete; KEGG C08182
Triamcinolone acetonide (cpd05134): formula C24H31FO6, charge 0, mass 434.0; SMILES CC1(C)O[C@@H]2C[C@H]3[C@@H]4CC=C5CC(=O)C=C[C@]5(C)[C@@]4(F)[C@@H](O)C[C@]3(C)[C@]2(C(=O)CO)O1; InChIKey AIPSXDXZFKITIG-JNQJZLCISA-N; KEGG C08183
Triamcinolone diacetate (cpd05135): formula C25H31FO8, charge 0, mass 478.0; SMILES CC(=O)OCC(=O)[C@@]1(O)[C@H](OC(C)=O)C[C@H]2[C@@H]3CC=C4CC(=O)C=C[C@]4(C)[C@@]3(F)[C@@H](O)C[C@@]21C; InChIKey HQIRMDPUQNLPCW-RBWIMXSLSA-N; KEGG C08184
Triamcinolone hexacetonide (cpd05136): formula C30H41FO7, charge 0, mass 532.0; SMILES CC(C)(C)CC(=O)OCC(=O)[C@@]12OC(C)(C)O[C@@H]1C[C@H]1[C@@H]3CC=C4CC(=O)C=C[C@]4(C)[C@@]3(F)[C@@H](O)C[C@@]12C; InChIKey BJOHUNZQBNULNC-FLRHRWPCSA-N; KEGG C08185
Fludrocortisone acetate (cpd05137): formula C23H31FO6, charge 0, mass 422.0; SMILES CC(=O)OCC(=O)[C@@]1(O)CC[C@H]2[C@@H]3CC=C4CC(=O)CC[C@]4(C)[C@@]3(F)[C@@H](O)C[C@@]21C; InChIKey CIGNZXWBHKAMIO-GSLJADNHSA-N; KEGG C08186
Cabergoline (cpd05138): formula C26H39N5O2, charge 2, mass 452.0; SMILES C=CC[NH+]1C[C@H](C(=O)N(CCC[NH+](C)C)C(=O)NCC)C[C@@H]2c3cccc4[nH]cc(c34)C[C@H]21; InChIKey KORNTPPJEAJQIU-KJXAQDMKSA-P; KEGG C08187
Sermorelin (cpd05139): formula C149H250N44O42S, charge 4, mass 3358.0; SMILES CC[C@H](C)[C@H](N=C(O)[C@H](C)N=C(O)[C@H](CC(=O)O)N=C(O)[C@H](C)N=C(O)[C@@H]([NH3+])Cc1ccc(O)cc1)C(O)=N[C@@H](Cc1ccccc1)C(O)=N[C@H](C(O)=N[C@@H](CC(=N)O)C(O)=N[C@@H](CO)C(O)=N[C@@H](Cc1ccc(O)cc1)C(O)=N[C@@H](CCCNC(=N)N)C(O)=N[C@@H](CCCC[NH3+])C(O)=N[C@H](C(O)=N[C@@H](CC(C)C)C(O)=NCC(O)=N[C@@H](CCC(=[NH2+])O)C(O)=N[C@@H](CC(C)C)C(O)=N[C@@H](CO)C(O)=N[C@@H](C)C(O)=N[C@@H](CCCNC(=N)N)C(O)=N[C@@H](CCCC[NH3+])C(O)=N[C@@H](CC(C)C)C(O)=N[C@@H](CC(C)C)C(O)=N[C@@H](CCC(=N)O)C(O)=N[C@@H](CC(=O)O)C(O)=N[C@H](C(O)=N[C@@H](CCSC)C(O)=N[C@@H](CO)C(O)=N[C@@H](CCCNC(=N)N)C(=N)O)[C@@H](C)CC)C(C)C)[C@@H](C)O; InChIKey WGWPRVFKDLAUQJ-MITYVQBRSA-R; KEGG C08192
Aurothioglucose (cpd05140): formula C6H11AuO5S, charge 0, mass 392.0; SMILES OC[C@H]1O[C@H]([S][Au])[C@H](O)[C@@H](O)[C@@H]1O; InChIKey XHVAWZZCDCWGBK-WYRLRVFGSA-N; synonyms Solganal; Solganol; gold thioglucose; KEGG C08193; MetaCyc CPD-11946
Meclofenoxate (cpd05141): formula C12H17ClNO3, charge 1, mass 258.0; SMILES C[NH+](C)CCOC(=O)COc1ccc(Cl)cc1; InChIKey XZTYGFHCIAKPGJ-UHFFFAOYSA-O; KEGG C08195
Neo proserine (cpd05142): formula C12H19BrN2O2, charge 0, mass 80.0; SMILES CN(C)C(=O)Oc1cccc([N+](C)(C)C)c1.[Br-]; InChIKey LULNWZDBKTWDGK-UHFFFAOYSA-M; synonyms Neostigmine bromide; KEGG C08197
Acetylcholine chloride (cpd05143): formula C7H16ClNO2, charge 0, mass 35.0; SMILES CC(=O)OCC[N+](C)(C)C.[Cl-]; InChIKey JUGOREOARAHOCO-UHFFFAOYSA-M; KEGG C08201
Doxercalciferol (cpd05144): formula C28H44O2, charge 0, mass 412.0; SMILES C=C1/C(=C\C=C2/CCC[C@]3(C)[C@@H]([C@H](C)/C=C/[C@H](C)C(C)C)CC[C@@H]23)C[C@@H](O)C[C@@H]1O; InChIKey HKXBNHCUPKIYDM-CGMHZMFXSA-N; synonyms (1S,3R,5Z,7E,22E)-9,10-secoergosta-5,7,10,22-tetraene-1,3-diol; 1alpha-Hydroxyergocalciferol; 1alpha-hydroxyergocalciferol; 1alpha-hydroxyvitamin D2; Hectorol; doxercalciferolum; KEGG C08211; ChEBI 4712; reaction: O2 + Doxercalciferol + reduced [NADPH--hemoprotein reductase] <=> H2O + H+ + 1alpha,25-dihydroxyvitamin D2 + oxidized [NADPH--hemoprotein reductase] (rxn52314)
Levothyroxine sodium anhydrous (cpd05145): formula C15H11I4NNaO4, charge 1, mass 23.0; SMILES [NH3+][C@@H](Cc1cc(I)c(Oc2cc(I)c(O)c(I)c2)c(I)c1)C(=O)[O-].[Na+]; InChIKey YDTFRJLNMPSCFM-YDALLXLXSA-N; KEGG C08212
Iopanoic acid (cpd05146): formula C11H11I3NO2, charge -1, mass 570.0; SMILES CCC(Cc1c(I)cc(I)c(N)c1I)C(=O)[O-]; InChIKey OIRFJRBSRORBCM-UHFFFAOYSA-M; KEGG C08217
Potassium iodide (cpd05147): formula IK, charge 0, mass 127.0; SMILES [I-].[K+]; InChIKey NLKNQRATVPKPDG-UHFFFAOYSA-M; KEGG C08219
Levobunolol hydrochloride (cpd05148): formula C17H26ClNO3, charge 0, mass 291.0; SMILES CC(C)(C)[NH2+]C[C@H](O)COc1cccc2c1CCCC2=O.[Cl-]; InChIKey DNTDOBSIBZKFCP-YDALLXLXSA-N; KEGG C08228
Vitamin B12a (cpd05149): formula C62H90CoN13O15P, charge 1, mass 1346.0
Tirofiban hydrochloride (cpd05150): formula C22H36N2O5S, charge 0, mass 440.0
Risedronate (cpd05151): formula C7H9NO7P2, charge -2, mass 279.0; SMILES O=P([O-])(O)C(O)(Cc1cccnc1)P(=O)([O-])O; InChIKey IIDJRNMFWXDHID-UHFFFAOYSA-L; synonyms (1-hydroxy-1-phosphono-2-pyridin-3-yl-ethyl)phosphonic acid; Risedronic acid; risedronic acid; KEGG C08233; MetaCyc RISEDRONATE
Cymarose (cpd05152): formula C7H14O4, charge 0, mass 162.0; SMILES CO[C@H]1C[C@H](O)O[C@H](C)[C@H]1O; InChIKey DBDJCJKVEBFXHG-XZBKPIIZSA-N; synonyms 2,6-Dideoxy-3-O-methyl-D-ribo-hexose; D-Cymarose; beta-Cymaropyranose; KEGG C08234
Digitalose (cpd05153): formula C7H14O5, charge 0, mass 178.0; SMILES CO[C@@H]1[C@@H](O)[C@H](O)O[C@H](C)[C@@H]1O; InChIKey OEKPKBBXXDGXNB-IBISWUOJSA-N; synonyms beta-D-Digitalopyranose; beta-D-digitalopyranose; KEGG C08235; MetaCyc CPD-22573
Mannoheptulose (cpd05154): formula C7H14O7, charge 0, mass 210.0; SMILES OC[C@H]1O[C@@](O)(CO)[C@@H](O)[C@@H](O)[C@@H]1O; InChIKey HAIWUXASLYEWLM-VEIUFWFVSA-N; synonyms alpha-D-Mannoheptulopyranose; KEGG C08236
Oleandrose (cpd05155): formula C7H14O4, charge 0, mass 162.0; SMILES CO[C@H]1C[C@@H](O)O[C@@H](C)[C@@H]1O; InChIKey DBDJCJKVEBFXHG-AXMZGBSTSA-N; synonyms beta-L-Oleandropyranose; KEGG C08237
Gentianose (cpd05157): formula C18H32O16, charge 0, mass 504.0; SMILES OC[C@H]1O[C@@](CO)(O[C@H]2O[C@H](CO[C@@H]3O[C@H](CO)[C@@H](O)[C@H](O)[C@H]3O)[C@@H](O)[C@H](O)[C@H]2O)[C@@H](O)[C@@H]1O; InChIKey MUPFEKGTMRGPLJ-WSCXOGSTSA-N; synonyms beta-D-Fructofuranosyl O-beta-D-glucopyranosyl-(1-6)-alpha-D-glucopyranoside; KEGG C08239
Lepidimoide (cpd05159): formula C12H17NaO10, charge 0, mass 23.0; SMILES C[C@@H]1O[C@H](O)[C@H](O[C@H]2OC(C(=O)[O-])=C[C@H](O)[C@H]2O)[C@H](O)[C@H]1O.[Na+]; InChIKey ZGUYXYAGTSSIIA-DUQBLKLASA-M; synonyms Sodium 2-O-L-rhamnopyranosyl-4-deoxy-alpha-L-threo-hex-4-eno- pyranosiduronate; Sodium 2-O-L-rhamnopyranosyl-4-deoxy-alpha-L-threo-hex-4-eno-pyranosiduronate; KEGG C08241
Lychnose (cpd05160): formula C24H42O21, charge 0, mass 666.0; reaction: 2 Melitose <=> Sucrose + Lychnose (rxn14145)
Neohesperidose (cpd05162): formula C12H22O10, charge 0, mass 326.0; SMILES C[C@@H]1O[C@@H](O[C@@H]2[C@@H](O)[C@H](O)[C@@H](CO)O[C@H]2O)[C@H](O)[C@H](O)[C@H]1O; InChIKey VSRVRBXGIRFARR-OUEGHFHCSA-N; synonyms 2-O-alpha-L-Rhamnopyranosyl-D-glucopyranose; KEGG C08244
Primeverose (cpd05163): formula C11H20O10, charge 0, mass 312.0; SMILES OC1O[C@H](CO[C@@H]2OC[C@@H](O)[C@H](O)[C@H]2O)[C@@H](O)[C@H](O)[C@H]1O; InChIKey QYNRIDLOTGRNML-XJBKZTKUSA-N; synonyms 6-O-beta-D-Xylopyranosyl-D-glucose; KEGG C08245
Robinobiose (cpd05164): formula C12H22O10, charge 0, mass 326.0; SMILES C[C@@H]1O[C@@H](OC[C@H]2O[C@@H](O)[C@H](O)[C@@H](O)[C@H]2O)[C@H](O)[C@H](O)[C@H]1O; InChIKey OVVGHDNPYGTYIT-PEPLWKDOSA-N; KEGG C08246
Sesamose (cpd05166): formula C24H42O21, charge 0, mass 666.0; SMILES OC[C@H]1O[C@H](OC[C@H]2O[C@H](OC[C@H]3O[C@@](CO)(O[C@H]4O[C@H](CO)[C@@H](O)[C@H](O)[C@H]4O)[C@@H](O)[C@@H]3O)[C@H](O)[C@@H](O)[C@H]2O)[C@H](O)[C@@H](O)[C@H]1O; InChIKey LAOVEVDFIVNYLQ-QDQSDLQTSA-N; synonyms alpha-D-Galactosyl-(1-6)-alpha-D-galactosyl-(1-6)-beta-D-fructosyl- (2-1)-alpha-D-glucoside; alpha-D-Galactosyl-(1-6)-alpha-D-galactosyl-(1-6)-beta-D-fructosyl-(2-1)-alpha-D-glucoside; KEGG C08248
Pyrimidine 5'-deoxynucleotide (cpd05167): formula C9H12N2O6P, charge -1, mass 278.0; SMILES O=P([O-])([O-])OC[C@H]1O[C@@H]([n+]2cccnc2)C[C@@H]1O; InChIKey QDAORZZEZZMZPB-DJLDLDEBSA-M; KEGG C08249; reaction: Cyclobutadipyrimidine <=> 8 H+ + 2 Pyrimidine 5'-deoxynucleotide (rxn00027)
Umbelliferose (cpd05169): formula C18H32O16, charge 0, mass 504.0; SMILES OC[C@H]1O[C@H](O[C@H]2[C@@H](O[C@]3(CO)O[C@H](CO)[C@@H](O)[C@@H]3O)O[C@H](CO)[C@@H](O)[C@@H]2O)[C@H](O)[C@@H](O)[C@H]1O; InChIKey LNRUEZIDUKQGRH-DOQKTTIXSA-N; synonyms beta-D-Fructofuranosyl 2-O-alpha-D-galactopyranosyl-beta-D-glucopyranoside; KEGG C08251
Clusianose (cpd05171): formula C12H24O11, charge 0, mass 344.0; SMILES OC[C@@H](O)[C@@H](O)C(O)(CO)CO[C@H]1O[C@H](CO)[C@H](O)[C@H](O)[C@H]1O; InChIKey KMBKXANDSFBRCO-VCKNUUNJSA-N; KEGG C08254
Perseitol (cpd05172): formula C7H16O7, charge 0, mass 212.0; SMILES OC[C@@H](O)[C@@H](O)[C@H](O)[C@H](O)[C@@H](O)CO; InChIKey OXQKEKGBFMQTML-BIVRFLNRSA-N; synonyms D-Glycero-D-galacto-heptitol; D-glycero-D-galacto-Heptitol; KEGG C08255
(-)-Quebrachitol (cpd05173): formula C7H14O6, charge 0, mass 194.0; SMILES CO[C@H]1[C@H](O)[C@@H](O)[C@H](O)[C@H](O)[C@H]1O; InChIKey DSCFFEYYQKSRSV-FIZWYUIZSA-N; synonyms 1L-2-O-methyl-chiro-inositol; L-quebrachitol; KEGG C08257; MetaCyc CPD-8056; reaction: 1-O-Methyl-myo-inositol <=> (-)-Quebrachitol (rxn59421)
d-Quercitol (cpd05174): formula C6H12O5, charge 0, mass 164.0; SMILES OC1[C@@H](O)[C@H](O)C[C@@H](O)[C@@H]1O; InChIKey IMPKVMRTXBRHRB-MBMOQRBOSA-N; synonyms (+)-Quercitol; KEGG C08258
(-)-Viburnitol (cpd05175): formula C6H12O5, charge 0, mass 164.0; SMILES O[C@@H]1[C@@H](O)[C@H](O)C[C@@H](O)[C@H]1O; InChIKey IMPKVMRTXBRHRB-TVIMKVIFSA-N; KEGG C08259
Volemitol (cpd05176): formula C7H16O7, charge 0, mass 212.0; SMILES OC[C@@H](O)[C@@H](O)C(O)[C@H](O)[C@H](O)CO; InChIKey OXQKEKGBFMQTML-KVTDHHQDSA-N; synonyms (2R,3R,5R,6R)-heptane-1,2,3,4,5,6,7-heptol; D-Glycero-D-manno-heptitol; D-glycero-D-manno-Heptitol; KEGG C08260; MetaCyc CPD-19829